Curated chemical-gene interactions, Comparative Toxicogenomics Database
Organism: Mus musculus

The compound results in increased expression of protein:
- Gsta1, Gsta2, Gsta3, Gsta4, Gstm1, Gstm5, Nqo1 (PMID 11309284)
- Apaf1, Bax, Rela (PMID 29775573)
- Cd80, Cd86 (PMID 21948866)

The compound results in decreased expression of protein:
- Cd40, Cd86, Icam1, Itgax (PMID 21948866)
- Bcl2, Mmp9, Vegfa (PMID 29775573)

The compound results in increased expression of mRNA:
- Aldh1a1, Cyp1a1, Ido1, Ido2, Tgfb2, Tgfb3 (PMID 21948866)

The compound results in increased cleavage of protein:
- Casp3, Casp9, Parp1 (PMID 29775573)

The compound results in decreased expression of mRNA:
- Aldh1a2, Il27 (PMID 21948866)

The compound results in increased expression of:
- Cyp1a1, Cyp1a2 (PMID 22328411)

The compound results in decreased secretion of protein:
- Ifng, Il10 (PMID 21948866)

The compound results in increased activity of protein:
- Cat (PMID 29775573)

The compound affects the activity of protein:
- Nfe2l2 (PMID 11309284)

The compound results in decreased activity of protein:
- Rela (PMID 21948866)

Interactions in context:
- AHR protein affects the reaction [[Lipopolysaccharides co-treated with the compound] results in increased expression of IL22 mRNA] (PMID 35295139)
- AHR protein affects the susceptibility to [the compound results in decreased expression of ITGAX protein] (PMID 21948866)
- AHR protein affects the susceptibility to [the compound results in increased expression of CD86 protein] (PMID 21948866)
- AHR protein affects the susceptibility to [[Lipopolysaccharides co-treated with the compound] results in increased secretion of IL10 protein] (PMID 21948866)
- Lipopolysaccharides affects the susceptibility to [the compound results in decreased expression of ALDH1A2 mRNA] (PMID 21948866)
- the compound inhibits the reaction [Doxorubicin results in decreased activity of CAT protein] (PMID 29775573)
- the compound inhibits the reaction [Lipopolysaccharides results in increased expression of CD40 protein] (PMID 21948866)
- [Lipopolysaccharides co-treated with the compound] results in decreased expression of CD40 protein (PMID 21948866)
- the compound inhibits the reaction [enterotoxin B, staphylococcal results in increased expression of CD69 protein] (PMID 24200994)
- the compound promotes the reaction [Lipopolysaccharides results in increased expression of CD80 protein] (PMID 21948866)
- [Lipopolysaccharides co-treated with the compound] results in increased expression of CD80 protein (PMID 21948866)
- the compound promotes the reaction [Lipopolysaccharides results in increased expression of CD86 protein] (PMID 21948866)
- [Lipopolysaccharides co-treated with the compound] results in increased expression of CD86 protein (PMID 21948866)
- the compound inhibits the reaction [Doxorubicin results in decreased expression of GSTP1 protein] (PMID 29775573)
- the compound inhibits the reaction [enterotoxin B, staphylococcal results in increased expression of HDAC1 mRNA] (PMID 24200994)
- the compound inhibits the reaction [enterotoxin B, staphylococcal results in increased expression of HDAC2 mRNA] (PMID 24200994)
- the compound promotes the reaction [enterotoxin B, staphylococcal results in decreased expression of HDAC4 mRNA] (PMID 24200994)
- the compound inhibits the reaction [enterotoxin B, staphylococcal results in decreased expression of HDAC6 mRNA] (PMID 24200994)
- the compound inhibits the reaction [enterotoxin B, staphylococcal results in increased expression of HDAC8 mRNA] (PMID 24200994)
- the compound inhibits the reaction [Doxorubicin results in decreased expression of HMOX1 protein] (PMID 29775573)
- the compound promotes the reaction [Lipopolysaccharides results in increased expression of ICAM1 protein] (PMID 21948866)
- [Lipopolysaccharides co-treated with the compound] results in increased expression of ICAM1 protein (PMID 21948866)
- Lipopolysaccharides affects the susceptibility to [the compound results in increased expression of IDO1 mRNA] (PMID 21948866)
- Lipopolysaccharides affects the susceptibility to [the compound results in increased expression of IDO2 mRNA] (PMID 21948866)
- the compound inhibits the reaction [enterotoxin B, staphylococcal results in increased secretion of IFNG protein] (PMID 24200994)
- the compound promotes the reaction [Lipopolysaccharides results in increased secretion of IL10 protein] (PMID 21948866)
- [Lipopolysaccharides co-treated with the compound] results in decreased expression of IL10 mRNA (PMID 21948866)
- [Lipopolysaccharides co-treated with the compound] results in increased secretion of IL10 protein (PMID 21948866)
- the compound inhibits the reaction [Lipopolysaccharides results in increased secretion of IL1B protein] (PMID 21948866)
- [Lipopolysaccharides co-treated with the compound] results in decreased secretion of IL1B protein (PMID 21948866)
- the compound inhibits the reaction [enterotoxin B, staphylococcal results in increased secretion of IL2 protein] (PMID 24200994)
- [Lipopolysaccharides co-treated with the compound] results in increased expression of IL22 mRNA (PMID 35295139)
- RELA protein affects the reaction [[Lipopolysaccharides co-treated with the compound] results in increased expression of IL22 mRNA] (PMID 35295139)
- RELB protein affects the reaction [[Lipopolysaccharides co-treated with the compound] results in increased expression of IL22 mRNA] (PMID 35295139)
- Lipopolysaccharides affects the susceptibility to [the compound results in decreased expression of IL27 mRNA] (PMID 21948866)
- the compound inhibits the reaction [Doxorubicin results in increased expression of IL6 protein] (PMID 29775573)
- the compound inhibits the reaction [enterotoxin B, staphylococcal results in increased secretion of IL6 protein] (PMID 24200994)
- the compound inhibits the reaction [Lipopolysaccharides results in increased secretion of IL6 protein] (PMID 21948866)
- [Lipopolysaccharides co-treated with the compound] results in decreased secretion of IL6 protein (PMID 21948866)
- [Lipopolysaccharides co-treated with the compound] results in increased expression of IL6 mRNA (PMID 21948866)
- the compound inhibits the reaction [Lipopolysaccharides results in increased expression of ITGAX protein] (PMID 21948866)
- [Lipopolysaccharides co-treated with the compound] results in decreased expression of ITGAX protein (PMID 21948866)
- the compound inhibits the reaction [Doxorubicin results in increased expression of KEAP1 protein] (PMID 29775573)
- the compound inhibits the reaction [Doxorubicin affects the expression of and affects the localization of NFE2L2 protein] (PMID 29775573)
- the compound inhibits the reaction [Doxorubicin results in increased expression of NOS2 protein] (PMID 29775573)
- the compound inhibits the reaction [Doxorubicin results in decreased expression of NQO1 protein] (PMID 29775573)
- the compound inhibits the reaction [Doxorubicin results in increased expression of PTGS2 protein] (PMID 29775573)
- the compound inhibits the reaction [Doxorubicin results in increased expression of RELA protein] (PMID 29775573)
- [Lipopolysaccharides co-treated with the compound] results in decreased activity of RELA protein (PMID 21948866)
- [Lipopolysaccharides co-treated with the compound] results in decreased expression of TGFB1 mRNA (PMID 21948866)
- Lipopolysaccharides affects the susceptibility to [the compound results in increased expression of TGFB2 mRNA] (PMID 21948866)
- Lipopolysaccharides affects the susceptibility to [the compound results in increased expression of TGFB3 mRNA] (PMID 21948866)
- the compound inhibits the reaction [Doxorubicin results in increased expression of TNF protein] (PMID 29775573)
- the compound inhibits the reaction [enterotoxin B, staphylococcal results in increased secretion of TNF protein] (PMID 24200994)
- the compound inhibits the reaction [Lipopolysaccharides results in increased secretion of TNF protein] (PMID 21948866)
- [Lipopolysaccharides co-treated with the compound] results in decreased secretion of TNF protein (PMID 21948866)

Effects on cell and tissue processes:
- the compound promotes the reaction [Doxorubicin results in decreased angiogenesis], in Cell Line, Tumor (PMID 29775573)
- the compound results in decreased angiogenesis, in Peritoneum (PMID 29775573)
- Doxorubicin promotes the reaction [the compound results in increased apoptotic process], in Cell Line, Tumor (PMID 29775573)
- the compound inhibits the reaction [Doxorubicin results in increased apoptotic process], in Bone Marrow (PMID 29775573)
- the compound promotes the reaction [Doxorubicin results in increased apoptotic process], in Cell Line, Tumor (PMID 29775573)
- the compound results in decreased apoptotic process, in Bone Marrow (PMID 29775573)
- the compound results in increased apoptotic process, in Cell Line, Tumor (PMID 29775573)
- Doxorubicin promotes the reaction [the compound results in decreased cell growth], in Cell Line, Tumor (PMID 29775573)
- the compound promotes the reaction [Doxorubicin results in decreased cell growth], in Cell Line, Tumor (PMID 29775573)
- the compound results in decreased cell growth, in Cell Line, Tumor (PMID 29775573)
- the compound inhibits the reaction [Doxorubicin results in decreased cell population proliferation], in Bone Marrow (PMID 29775573)
- the compound results in increased cell population proliferation, in Bone Marrow (PMID 29775573)
- the compound inhibits the reaction [Doxorubicin results in increased cellular response to DNA damage stimulus], in Bone Marrow (PMID 29775573)
- the compound promotes the reaction [Doxorubicin results in increased cellular response to DNA damage stimulus], in Cell Line, Tumor (PMID 29775573)
- the compound results in decreased cellular response to DNA damage stimulus, in Bone Marrow (PMID 29775573)
- the compound results in increased cellular response to DNA damage stimulus, in Cell Line, Tumor (PMID 29775573)
- the compound inhibits the reaction [Doxorubicin results in increased creatine kinase activity], in Serum (PMID 29775573)
- the compound affects erythrocyte homeostasis, in Cardiovascular System (PMID 29775573)
- the compound inhibits the reaction [Doxorubicin affects erythrocyte homeostasis], in Cardiovascular System (PMID 29775573)
- the compound inhibits the reaction [Doxorubicin results in decreased glutathione biosynthetic process], in Heart (PMID 29775573)
- the compound results in increased glutathione biosynthetic process, in Heart (PMID 29775573)
- the compound inhibits the reaction [Doxorubicin results in decreased glutathione peroxidase activity], in Heart (PMID 29775573)
- the compound results in increased glutathione peroxidase activity, in Heart (PMID 29775573)
- the compound inhibits the reaction [Doxorubicin results in decreased glutathione transferase activity], in Heart (PMID 29775573)
- the compound results in increased glutathione transferase activity, in Heart (PMID 29775573)
- the compound inhibits the reaction [Doxorubicin results in decreased hemoglobin biosynthetic process], in Cardiovascular System (PMID 29775573)
- the compound results in increased hemoglobin biosynthetic process, in Cardiovascular System (PMID 29775573)
- the compound affects leukocyte homeostasis, in Cardiovascular System (PMID 29775573)
- the compound promotes the reaction [Doxorubicin affects leukocyte homeostasis], in Cardiovascular System (PMID 29775573)
- the compound inhibits the reaction [Doxorubicin results in increased leukocyte migration involved in inflammatory response], in Myocardium (PMID 29775573)
- the compound inhibits the reaction [Doxorubicin results in increased lipid catabolic process], in Heart (PMID 29775573)
- the compound promotes the reaction [Doxorubicin results in increased lipid catabolic process], in Cell Line, Tumor (PMID 29775573)
- the compound results in decreased lipid catabolic process, in Heart (PMID 29775573)
- the compound results in increased lipid catabolic process, in Cell Line, Tumor (PMID 29775573)
- the compound inhibits the reaction [Doxorubicin results in increased nitric oxide biosynthetic process], in Heart (PMID 29775573)
- the compound promotes the reaction [Doxorubicin results in increased nitric oxide biosynthetic process], in Cell Line, Tumor (PMID 29775573)
- the compound results in decreased nitric oxide biosynthetic process, in Heart (PMID 29775573)
- the compound results in increased nitric oxide biosynthetic process, in Cell Line, Tumor (PMID 29775573)
- the compound inhibits the reaction [enterotoxin B, staphylococcal affects positive regulation of interleukin-2 production], in Spleen, T-Lymphocytes, Cells, Cultured (PMID 24200994)
- the compound inhibits the reaction [enterotoxin B, staphylococcal affects positive regulation of interleukin-6 production], in Spleen, T-Lymphocytes, Cells, Cultured (PMID 24200994)
- the compound inhibits the reaction [enterotoxin B, staphylococcal affects positive regulation of T cell activation], in Spleen, T-Lymphocytes, Cells, Cultured (PMID 24200994)
- the compound inhibits the reaction [enterotoxin B, staphylococcal affects positive regulation of T cell cytokine production], in Spleen, T-Lymphocytes, Cells, Cultured (PMID 24200994)
- the compound inhibits the reaction [enterotoxin B, staphylococcal affects positive regulation of T cell proliferation], in Lymph Nodes, T-Lymphocytes (PMID 24200994)
- the compound inhibits the reaction [enterotoxin B, staphylococcal affects positive regulation of tumor necrosis factor production], in Spleen, T-Lymphocytes, Cells, Cultured (PMID 24200994)
- the compound inhibits the reaction [enterotoxin B, staphylococcal affects positive regulation of type II interferon production], in Spleen, T-Lymphocytes, Cells, Cultured (PMID 24200994)
- the compound inhibits the reaction [Doxorubicin results in increased reactive oxygen species biosynthetic process], in Heart (PMID 29775573)
- the compound promotes the reaction [Doxorubicin results in increased reactive oxygen species biosynthetic process], in Cell Line, Tumor (PMID 29775573)
- the compound results in decreased reactive oxygen species biosynthetic process, in Heart (PMID 29775573)
- the compound results in increased reactive oxygen species biosynthetic process, in Cell Line, Tumor (PMID 29775573)
- the compound affects regulation of mitochondrial membrane potential, in Cell Line, Tumor (PMID 29775573)
- the compound promotes the reaction [Doxorubicin affects regulation of mitochondrial membrane potential], in Cell Line, Tumor (PMID 29775573)
- the compound results in increased release of cytochrome c from mitochondria, in Cell Line, Tumor (PMID 29775573)
- the compound inhibits the reaction [Doxorubicin results in decreased superoxide dismutase activity], in Heart (PMID 29775573)
- the compound results in increased superoxide dismutase activity, in Heart (PMID 29775573)

Compound: indole-3-carbinol (MeSH C016517)
